Text mining of the figure suggests these Mus musculus genes: Atg12, Ulk1, cma

Caption: Modulation of autophagy for disease intervention. a Schematic overview of the macroautophagy pathway. Macroautophagy is induced by inhibition of mTORC1 complex and starts with the formation of a phagophore which matures into the autophagosome. The autophagosome fuses with the lysosome to transfer its cargo. Most inhibitors and activators target the mTORC1 complex either directly or indirectly. b Schematic overview of chaperone-mediated autophagy (CMA). Proteins harbouring a KFERQ motif are recognized by Hsc70 and translocated to the lysosomal lumen through interaction with LAMP2A. c Schematic overview of microautophagy. Cytosolic substrates are directly transported to the lysosomal lumen. Inhibitors and activators are indicated with dashed lines
Paper: Protein clearance strategies for disease intervention. Franziska Hommen, et al. J Neural Transm (Vienna). 2022;129(2):141-172. PMC8541819, F3
Pathway figure: Protein clearance strategies for disease intervention
